EC 2.5.1.129: flavin prenyltransferase (BRENDA)
Reaction: dimethylallyl phosphate + FMNH2 = prenylated FMNH2 + phosphate
Class: Transferases > Transferring alkyl or aryl groups, other than methyl groups > Transferring alkyl or aryl groups, other than methyl groups (only sub-subclass identified to date)
Synonyms: flavin prenyltransferase, PAD1, ubiX
MetaCyc pathways: prenylated FMNH2 biosynthesis

Protein in Pseudomonas aeruginosa: ubiX (Q9HX08) (ubiX (Q9HX08): gene ubiX) [White 2015]; ubiX (Q9HX08) [Marshall 2017, Zaczek 2018]
Reaction and mechanism in Pseudomonas aeruginosa: dimethylallyl phosphate + FMNH2 = prenylated FMNH2 + phosphate (the prenyltransferase mechanism of UbiX resembles that of the terpene synthases. The active site environment is dominated by Pi systems, which assist phosphate-C1' bond breakage following FMN reduction, leading to formation of the N5-C19 bond. UbiX then acts as a chaperone for adduct reorientation, via transient carbocation species, leading ultimately to formation of the dimethylallyl C39-C6 bond, reaction mechanism, overvie. Stopped-flow experiments mixing reduced FMNH2-UbiX with dimethylallyl phosphate under anaerobic conditions reveal transient formation of a distinct spectral species before formation of the prFMNreduced product. The dimethylallyl phosphate substrate is located directly above the FMN isoalloxazine re face, with the dimethylallyl moiety sandwiched between the FMN and A89-S90. The dimethylallyl group is furthermore surrounded by aromatic ring systems of W84, Y169 and W200 that, together with the FMN dimethylbenzene moiety, resemble the Pi-cage found in other prenyltransferases or terpene synthases) [White 2015]
Natural substrates and products in Pseudomonas aeruginosa: dimethylallyl phosphate + FMNH2 -> prenylated FMNH2 + phosphate [White 2015, Marshall 2017, Zaczek 2018]; dimethylallyl phosphate + FMNH2 -> prenylated FMNH2 + phosphate (dimethylallylphosphate is required as substrate; product: UbiX produces a flavin-derived cofactor required for the decarboxylase activity of UbiD. UbiX acts as a flavin prenyltransferase, linking a dimethylallyl moiety to the flavin N5 and C6 atoms. This adds a fourth non-aromatic ring to the flavin isoalloxazine group) [White 2015]
Substrates and products in Pseudomonas aeruginosa: dimethylallyl phosphate + FMNH2 -> prenylated FMNH2 + phosphate (specific for dimethylallyl-monophosphate as substrate) [White 2015]; UbiX is a flavin mononucleotide (FMN)-binding protein and shows no decarboxylase activity [White 2015]; no activity with dimethylallyl diphosphate [Zaczek 2018]
Cofactors in Pseudomonas aeruginosa: FMN (required) [White 2015]
Metals and ions in Pseudomonas aeruginosa: no divalent cation required [White 2015]; enzyme UbiX is metal-independent [White 2015]
KM in Pseudomonas aeruginosa: stopped-flow measurements [White 2015]
Function in Pseudomonas aeruginosa: physiological function (UbiX produces a novel flavin-derived cofactor required for the decarboxylase activity of UbiD. UbiX acts as a flavin prenyltransferase, linking a dimethylallyl moiety to the flavin N5 and C6 atoms. This adds a fourth non-aromatic ring to the flavin isoalloxazine group) [White 2015]
Variants in Pseudomonas aeruginosa: E49Q (mutation severely affects but does not abolish in vitro Fdc1 activation) [White 2015]; E49Q (site-directed mutagenesis, the mutant shows altered dimethylallyl phosphate binding. The mutation severely affects but does not abolish in vitro Fdc1 activation, N5 deprotonation through S15 and E49 is linked to N5-C19 bond formation, a process largely rendered ineffective through the E49Q mutation) [White 2015]
Subunits in Pseudomonas aeruginosa: dodecamer (x-ray crystallography) [Marshall 2017]
Crystal structure in Pseudomonas aeruginosa: in complex with substrate, to 1.4 A resolution. The active site environment is dominated by pi systems, which assist phosphate-C19 bond breakage following FMN reduction, leading to formation of the N5-C19 bond. UbiX then acts as a chaperone for adduct reorientation, via transient carbocation species, leading ultimately to formation of the dimethylallyl C39-C6 bond [White 2015]; wild-type UbiX and mutant UbiXE49Q in complex with FMN and/or DMAP, crystal structure analysis [White 2015]; in complex with FMN and dimethylallyl phosphate or FMN and dimethylallyl diphosphate [Zaczek 2018]
Names used in Pseudomonas aeruginosa: flavin prenyltransferase [White 2015]; ubiX [White 2015, Marshall 2017, Zaczek 2018]

Protein in Pseudomonas aeruginosa ATCC 15692: ubiX (Q9HX08) (ubiX (Q9HX08): gene ubiX) [White 2015]
Natural substrates and products in Pseudomonas aeruginosa ATCC 15692: dimethylallyl phosphate + FMNH2 -> prenylated FMNH2 + phosphate [White 2015]; dimethylallyl phosphate + FMNH2 -> prenylated FMNH2 + phosphate (dimethylallylphosphate is required as substrate; product: UbiX produces a flavin-derived cofactor required for the decarboxylase activity of UbiD. UbiX acts as a flavin prenyltransferase, linking a dimethylallyl moiety to the flavin N5 and C6 atoms. This adds a fourth non-aromatic ring to the flavin isoalloxazine group) [White 2015]
Substrates and products in Pseudomonas aeruginosa ATCC 15692: dimethylallyl phosphate + FMNH2 -> prenylated FMNH2 + phosphate (specific for dimethylallyl-monophosphate as substrate) [White 2015]; UbiX is a flavin mononucleotide (FMN)-binding protein and shows no decarboxylase activity [White 2015]

References:
[White 2015] White, M.D.; Payne, K.A.; Fisher, K.; Marshall, S.A.; Parker, D.; Rattray, N.J.; Trivedi, D.K.; Goodacre, R.; Rigby, S.E.; Scrutton, N.S.; Hay, S.; Leys, D. UbiX is a flavin prenyltransferase required for bacterial ubiquinone biosynthesis (2015), Nature, 522, 502-506.
[Marshall 2017] Marshall, S.A.; Payne, K.A.P.; Leys, D. The UbiX-UbiD system The biosynthesis and use of prenylated flavin (prFMN) (2017), Arch. Biochem. Biophys., 632, 209-221 .
[Zaczek 2018] Zaczek, S.; Kowalska, J.; Dybala-Defratyka, A. Ligand-driven conformational dynamics influences selectivity of UbiX (2018), ChemBioChem, 19, 2403-2409 .